Substance interaction with the lung resident cell membrane components
Key event 1495, AOP-Wiki

Level of organisation: Molecular
Cell type: eukaryotic cell
Component: process pattern recognition receptor signaling pathway (GO:0002221), action increased
Component: process toll-like receptor signaling pathway (GO:0002224), object Toll-like receptor (PR:000001096), action increased
Component: process toll-like receptor 4 signaling pathway (GO:0034142), object Toll-like receptor 4 (PR:000001155), action increased
Downstream events: Increased, secretion of proinflammatory mediators; Transcription of genes encoding acute phase proteins, Increased; Systemic acute phase response; Atherosclerosis; Increase, Reactive oxygen species; Increased, DNA damage and mutation
Taxa (evidence): mouse (high), rat (high), human (high)
Life stages: Adults (high)
Sex: Male (high)

Part of:
- Substance interaction with the pulmonary resident cell membrane components leading to pulmonary fibrosis (AOP 173, as molecular initiating event)
- Substance interaction with lung resident cell membrane components leading to atherosclerosis via acute phase response (AOP 237, as molecular initiating event)
- Interaction with lung resident cell membrane components leads to lung cancer (AOP 451, as molecular initiating event)

How it works:
The human lung consists of approximately 40 different resident cell types that play different roles during homeostasis, injury, repair and disease states (Franks et al., 2008; Luettich et al., 2021). Of these, resident airway epithelial cells, alveolar/interstitial macrophages and dendritic cells are well characterised for their ability to sense the danger upon interaction with harmful substances and relay the message to mount the necessary immune/inflammatory response. The resident macrophages are present in all tissues, and in a steady state, macrophages contribute to epithelial integrity, survey the tissue for invading pathogens or chemicals and maintain an immunosuppressive environment. Their main function is to clear the incoming irritants and microbes. They are named differently based on the tissue type and their specific functions (Kierdorf et al., 2015).
Substance interactions:
The chemicals or pathogens interact with cellular membrane to gain access to the organisms’ interior. A predominant interaction mechanism involves the recognition of innate immune response agonists by pattern recognition receptors (PRRs) present on resident cells such as epithelial and alveolar macrophages. PRRs are also present on other immune and parenchymal cells. PRRs can be activated by two classes of ligands. Pathogen associated molecular patterns (PAMPs) are microbial molecules derived from invading pathogens. PAMPs will not be discussed further as pathogens are not the focus for the AOP 173. The other class of ligands are called danger associated molecular patterns (DAMPs) that include cellular fragments, nucleic acids, small molecules, proteins and even cytokines released from injured or dying cells (Bianchi, 2007). Most stressors discussed in AOP173 act via DAMPs-driven PRR activation. High aspect ratio (HAR) materials such as asbestos or carbon nanotubes (CNTs) pierce the cellular membrane of epithelial cells or resident macrophages resulting in cell injury or non-programmed cellular death. Alveolar macrophages trying to engulf HAR fibres that are long and stiff undergo frustrated phagocytosis because of their inability to engulf the piercing fibres and subsequently lead to cell injury (Boyles et al., 2015; Brown et al., 2007; Donaldson K et al., 2010; Dörger et al., 2001; Mossman and Churg, 1998). The cellular debris from injured or dying cell then serves as ligands for PRRs (Nakayama, 2018), leading to cell activation. In case of insoluble particles such as silica, coal dust and nanomaterials (NMs), the particle adsorbed opsonins such as immunoglobulins, complement proteins, or serum proteins act as ligands to the receptors on the macrophage cell surface (Behzadi et al., 2017). The tissue response to these materials resembles that observed following foreign body invasion in lungs.
Toll-like receptors (TLRs) are highly conserved PRRs that are engaged by stressors associated with (Desai et al., 2018) tissue inflammation, injury and fibrosis-like response. Inhibition of TLR-4 is protective against bleomycin-induced fibrosis (Li et al., 2015). However, the exact role and mechanisms by which TLRs mediate lung fibrosis are yet to be uncovered and some studies have shown TLRs to be protective against lung fibrosis (Desai et al., 2018). Binding of TLR2 and TLR4 by multiple stressors is shown to activate pro-inflammatory cascade in vivo (Danielsen et al., 2021). In vitro, carbon nanotube-induced activation of primary human macrophages was shown to depend on both TLR2 and TLR4 (Mukherjee et al., 2018). However, the exact role and mechanisms by which TLRs mediate lung response, including inflammation, fibrosis and other lung events are yet to be uncovered and some studies have shown TLRs to be protective against lung fibrosis (Desai et al., 2018; Li et al., 2015). Asbestos and silica crystals are suggested to engage scavenger receptors present on the macrophages. Mice deficient in class A scavenger macrophage receptor with collagenous structure (MARCO) are shown to induce reduced lung response following chrysotile asbestos exposure; although, the direct binding of MARCO by asbestos is not investigated in the study (Murthy et al., 2015). In case of soluble substances such as bleomycin, paraquat (Dinis-Oliveira et al., 2008) (N,N'-dimethyl-4, 4′-bipyridinium dichloride) and other soluble chemicals, direct damage of lung epithelial cells and resulting cellular debris or secreted cytokines (DAMPs) serve as triggers for downstream cascading pro-inflammatory events, tissue injury and fibrosis-like responses. Engagement of PRRs and consequent cell activation is observed in various organisms including flies and mammals (Denholm and Phan, 1990; Matzinger, 2002).

How it is measured or detected:
While the MIE1495 is a critical component of the AOP, it is not routinely measured in experimental models due to its non-specific nature. Instead, downstream consequences of MIE activation, such as the release of DAMPs, pro-inflammatory mediators, and even cell death, are measured as proxies for the occurrence of MIE1495.
A prescribed or validated test method is not available in TSAR - Tracking System for Alternative methods towards Regulatory acceptance at https://tsar.jrc.ec.europa.eu/type-regulationstandard/oecd
Some routinely used methods from the literature include:
Detection of DAMPs or homeostasis-altering molecular processes:
Cellular interaction with substances or particles can be measured by assessing the release of DAMPs from stressed, injured or dying cells - indicative of binding of PRRs on the cell surface. Release of DAMPs is reflective of substance interaction with resident cells and their activation, a key step in the process of inflammation.
The release of DAMPs can be measured by the techniques listed in the published literature (Nikota et al., 2017; Rabolli et al., 2014; Suwara et al., 2014).
Targeted enzyme-linked immunosorbent assays (ELISA) (routinely used and recommended):
ELISA – permits quantitative measurement of antigens in biological samples. For example, in a cytokine ELISA (sandwich ELISA), an antibody (capture antibody) specific to a cytokine is immobilised on microtitre wells (96-well, 386-well, etc.). Experimental samples or samples containing a known amount of the specific recombinant cytokine are then reacted with the immobilised antibody. Following removal of unbound antibody by thorough washing, plates are reacted with the secondary antibody (detection antibody) that is conjugated to an enzyme such as horseradish peroxidase, which when bound, will form a sandwich with the capture antibody and the cytokine (Amsen and De Visser, 2009). The secondary antibody can be conjugated to biotin, which is then detected by addition of streptavidin linked to horseradish peroxidase. A chromogenic substrate can also be added, which is the most commonly used method. Chromogenic substrate is chemically converted by the enzyme coupled to the detection antibody, resulting in colour change. The amount of colour detected is directly proportional to the amount of cytokine in the sample that is bound to the capture antibody. The results are read using a spectrophotometer and compared to the levels of cytokine in control samples where cytokine is not expected to be secreted or to the samples containing known recombinant cytokine levels.
Interleukin (IL)-1α and -1β is activated or secreted into the cytosol following stimulus (Di Paolo and Shayakhmetov, 2016). Targeted ELISA can be used to quantify IL-1α or IL-1β that is released in the culture supernatant of the cells exposed to toxicants, in bronchoalveolar lavage fluid and serum of exposed animals. The assay is also applicable to human serum, cerebrospinal fluid, and peritoneal fluids.
Similarly, other alarmins can also be quantified by ELISA. Western blot is another method that can be used to quantify the release of various alarmins using specific antibodies. ELISA or real-time reverse transcription-polymerase chain reaction (qRT-PCR) assays can also be used to quantify the expression of genes or proteins that are regulated by the receptor binding – e.g. downstream of TLR binding.
Frustrated phagocytosis and cellular uptake of NMs:
In vitro, interaction of NMs with the cellular membrane is investigated by assessing their uptake by lysosomes (Chen et al., 2013; Nel et al., 2009; Varela et al., 2012). Immunohistochemistry methods targeting lysosome specific proteins are regularly employed for this purpose. In co-localisation experiments, lysosomal marker Lysosomal-associated membrane protein 1 (LAMP1) antibody is used to detect particle co-localisation with lysosomes. A combination of Cytoviva hyperspectral microscope and immunolocalisation (Decan et al., 2016) or confocal microscopy to visualise co-localisation of fluorescence labelled nanoparticles with lysosomal markers have been used.
Frustrated phagocytosis is assessed using microscopic techniques such as time-lapse microscopy, backscatter electron microscopy and others (Donaldson et al., 2010; Murphy et al., 2012; Padmore et al., 2017; Pascolo et al., 2013; Schinwald et al., 2012). In addition, MIE 1668 of AOP303 notes other indirect methods for measuring frustrated phagocytosis.
Cellular co-culture models of the pulmonary epithelium:
Complex co-culture systems, such as those containing epithelial cells and immune cells, better model the environment of the lung epithelium and can be used to study the interaction of potentially pro-fibrotic fibres and particles with resident lung cells. This type of model has been used, alongside electron microscopy, to study lung cell interactions with CNTs following 24 h in vitro exposure (Clift et al., 2014). More recently, the EpiAlveolar model, which contains primary human alveolar epithelial cells, endothelial cells, as well as fibroblasts was assessed for its ability to predict fibrosis induced by CNTs (Barasova et al., 2020). Using laser scanning, fluorescence, and enhanced darkfield microscopy, CNT interaction with the resident cells of the model was shown, and this interaction induced the formation of holes in the epithelial model (Barasova et al., 2020). While new co-culture models are a better recapitulation of the native lung environment as compared to traditional mono-cultures, the increased complexity necessitates enhanced expertise in tissue culture techniques, and can make them less practical as compared to submerged mono culture methods.
Ex vivo model of the lung – Precision cut lung slices (PCLS):
Even closer to the in vivo condition than co-culture models, PCLS techniques capture the native lung architecture, cell-cell communication and cellularity of the lung. Advancement in culturing and cryopreservation techniques has increased accessibility and use of PCLS for longer term studies (Bai et al., 2016, Neuhaus et al., 2017). These slices can be cultured ex vivo for up to a week with minimal reduction in viability, and the technique has recently been assessed for its applicability to assess nanomaterial induced fibrosis ex vivo (Rahman et al., 2020). Using multi-walled carbon nanotubes (MWCNTs) and darkfield microscopy, interaction between the nanofibers and the lung epithelium could be determined. The main downside of this technique is the animal requirement, which precludes their use in a first-pass screening context for the MIE.

Taxonomic applicability:
Human, mouse, rat.
Although the expression of DAMPs following exposure to inhaled substances is not assessed across species, it is known that alarmins are released after trauma or injury, and their release is important for initiating the inflammatory response in all species including humans. For example, the danger signalling axis including uric acid, adenosine triphosphate and IL-33/ST2 has been proven to promote lung fibrosis in animals. The immediate acute inflammatory response involving DAMP signalling is also observed in human diseases, such as idiopathic pulmonary fibrosis (IPF); however, anti-inflammatory drugs have proven ineffective in preventing the disease progression. Engagement of PRRs and consequent cell activation is observed in various organisms including flies and mammals (Denholm and Phan, 1990; Matzinger, 2002).
In the context of some stressors, e.g, particle-induced toxicity, a combination of particle properties, including size and shape, surface chemistry, solubility, chemical composition, purity, behavior in the exposure medium (such as aggregation and agglomeration status), and surface charge, can influence and determine the potential of chemicals and particles to interact with cellular components and initiate the Molecular Initiating Event. Understanding these properties is essential for predicting and assessing the risks associated with such stressors.

References:
1. Amsen D, de Visser KE, Town T. Approaches to determine expression of inflammatory cytokines. Methods Mol Biol. 2009;511:107-42. doi: 10.1007/978-1-59745-447-6_5.
2. Bai Y, Krishnamoorthy N, Patel KR, Rosas I, Sanderson MJ, Ai X. Cryopreserved Human Precision-Cut Lung Slices as a Bioassay for Live Tissue Banking. A Viability Study of Bronchodilation with Bitter-Taste Receptor Agonists. Am J Respir Cell Mol Biol. 2016 May;54(5):656-63. doi: 10.1165/rcmb.2015-0290MA.
3. Barosova H, Maione AG, Septiadi D, Sharma M, Haeni L, Balog S, O'Connell O, Jackson GR, Brown D, Clippinger AJ, Hayden P, Petri-Fink A, Stone V, Rothen-Rutishauser B. Use of EpiAlveolar Lung Model to Predict Fibrotic Potential of Multiwalled Carbon Nanotubes. ACS Nano. 2020 Apr 28;14(4):3941-3956. doi: 10.1021/acsnano.9b06860.
4. Behzadi S, Serpooshan V, Tao W, Hamaly MA, Alkawareek MY, Dreaden EC, Brown D, Alkilany AM, Farokhzad OC, Mahmoudi M. Cellular uptake of nanoparticles: journey inside the cell. Chem Soc Rev. 2017 Jul 17;46(14):4218-4244. doi: 10.1039/c6cs00636a.
5. Bianchi ME. DAMPs, PAMPs and alarmins: all we need to know about danger. J Leukoc Biol. 2007 Jan;81(1):1-5. doi: 10.1189/jlb.0306164.
6. Boyles MS, Young L, Brown DM, MacCalman L, Cowie H, Moisala A, Smail F, Smith PJ, Proudfoot L, Windle AH, Stone V. Multi-walled carbon nanotube induced frustrated phagocytosis, cytotoxicity and pro-inflammatory conditions in macrophages are length dependent and greater than that of asbestos. Toxicol In Vitro. 2015 Oct;29(7):1513-28. doi: 10.1016/j.tiv.2015.06.012.
7. Brown DM, Kinloch IA, Bangert U, Windle AH, Walter DM, Walker GS, et al. An in vitro study of the potential of carbon nanotubes and nanofibres to induce inflammatory mediators and frustrated phagocytosis. Carbon. 2007;45(9):1743-56. doi: https://doi.org/10.1016/j.carbon.2007.05.011.
8. Centers for Disease Control and Prevention, National Institute for Occupational Safety and Health. (2011). Current Intelligence Bulletin 62: Asbestos Fibers and Other Elongate Mineral Particles: State of the Science and Roadmap for Research. Retrieved from https://www.cdc.gov/niosh/docs/2011-159/.
9. Cheng LC, Jiang X, Wang J, Chen C, Liu RS. Nano-bio effects: interaction of nanomaterials with cells. Nanoscale. 2013 May 7;5(9):3547-69. doi: 10.1039/c3nr34276j.
10. Clift MJ, Endes C, Vanhecke D, Wick P, Gehr P, Schins RP, Petri-Fink A, Rothen-Rutishauser B. A comparative study of different in vitro lung cell culture systems to assess the most beneficial tool for screening the potential adverse effects of carbon nanotubes. Toxicol Sci. 2014 Jan;137(1):55-64. doi: 10.1093/toxsci/kft216.
11. Cosnier, F., Seidel, C., Valentino, S., Schmid, O., Bau, S., Vogel, U., . . . Gate, L. (2021). Retained particle surface area dose drives inflammation in rat lungs following acute, subacute, and subchronic inhalation of nanomaterials. Part Fibre Toxicol, 18(1), 29. doi:10.1186/s12989-021-00419-w
12. Danielsen, P. H., Bendtsen, K. M., Knudsen, K. B., Poulsen, S. S., Stoeger, T., & Vogel, U. (2021). Nanomaterial- and shape-dependency of TLR2 and TLR4 mediated signaling following pulmonary exposure to carbonaceous nanomaterials in mice. Part Fibre Toxicol, 18(1), 40. doi:10.1186/s12989-021-00432-z
13. Decan N, Wu D, Williams A, Bernatchez S, Johnston M, Hill M, Halappanavar S. Characterization of in vitro genotoxic, cytotoxic and transcriptomic responses following exposures to amorphous silica of different sizes. Mutat Res Genet Toxicol Environ Mutagen. 2016 Jan 15;796:8-22. doi: 10.1016/j.mrgentox.2015.11.011.
14. Denholm EM, Phan SH. Bleomycin binding sites on alveolar macrophages. J Leukoc Biol. 1990 Dec;48(6):519-23. doi: 10.1002/jlb.48.6.519.
15. Desai O, Winkler J, Minasyan M, Herzog EL. The Role of Immune and Inflammatory Cells in Idiopathic Pulmonary Fibrosis. Front Med (Lausanne). 2018 Mar 20;5:43. doi: 10.3389/fmed.2018.00043.
16. Di Paolo NC, Shayakhmetov DM. Interleukin 1α and the inflammatory process. Nat Immunol. 2016 Jul 19;17(8):906-13. doi: 10.1038/ni.3503.
17. Dinis-Oliveira RJ, Duarte JA, Sánchez-Navarro A, Remião F, Bastos ML, Carvalho F. Paraquat poisonings: mechanisms of lung toxicity, clinical features, and treatment. Crit Rev Toxicol. 2008;38(1):13-71. doi: 10.1080/10408440701669959.
18. Donaldson K, Murphy FA, Duffin R, Poland CA. Asbestos, carbon nanotubes and the pleural mesothelium: a review of the hypothesis regarding the role of long fibre retention in the parietal pleura, inflammation and mesothelioma. Part Fibre Toxicol. 2010 Mar 22;7:5. doi: 10.1186/1743-8977-7-5.
19. Dörger M, Münzing S, Allmeling AM, Messmer K, Krombach F. Differential responses of rat alveolar and peritoneal macrophages to man-made vitreous fibers in vitro. Environ Res. 2001 Mar;85(3):207-14. doi: 10.1006/enrs.2001.4234.
20. Franks TJ, Colby TV, Travis WD, Tuder RM, Reynolds HY, Brody AR, Cardoso WV, Crystal RG, Drake CJ, Engelhardt J, Frid M, Herzog E, Mason R, Phan SH, Randell SH, Rose MC, Stevens T, Serge J, Sunday ME, Voynow JA, Weinstein BM, Whitsett J, Williams MC. Resident cellular components of the human lung: current knowledge and goals for research on cell phenotyping and function. Proc Am Thorac Soc. 2008 Sep 15;5(7):763-6. doi: 10.1513/pats.200803-025HR.
21. Kierdorf K, Prinz M, Geissmann F, Gomez Perdiguero E. Development and function of tissue resident macrophages in mice. Semin Immunol. 2015 Dec;27(6):369-78. doi: 10.1016/j.smim.2016.03.017.
22. Kim JE, Lim HT, Minai-Tehrani A, Kwon JT, Shin JY, Woo CG, Choi M, Baek J, Jeong DH, Ha YC, Chae CH, Song KS, Ahn KH, Lee JH, Sung HJ, Yu IJ, Beck GR Jr, Cho MH. Toxicity and clearance of intratracheally administered multiwalled carbon nanotubes from murine lung. J Toxicol Environ Health A. 2010;73(21-22):1530-43. doi: 10.1080/15287394.2010.511578.
23. Luettich K, Sharma M, Yepiskoposyan H, Breheny D, Lowe FJ. An Adverse Outcome Pathway for Decreased Lung Function Focusing on Mechanisms of Impaired Mucociliary Clearance Following Inhalation Exposure. Front Toxicol. 2021 Dec 14;3:750254. doi: 10.3389/ftox.2021.750254.
24. Li XX, Jiang DY, Huang XX, Guo SL, Yuan W, Dai HP. Toll-like receptor 4 promotes fibrosis in bleomycin-induced lung injury in mice. Genet Mol Res. 2015 Dec 21;14(4):17391-8. doi: 10.4238/2015.
25. Liu, Q., Yang, L., Li, C., Han, L., Wilmot, J., Yang, G., . . . Rehberg, M. (2025). Alveolar macrophages initiate the spatially targeted recruitment of neutrophils after nanoparticle inhalation. Sci Adv, 11(45), eadx8586. doi:10.1126/sciadv.adx8586
26. Matzinger P. The danger model: a renewed sense of self. Science. 2002 Apr 12;296(5566):301-5. doi: 10.1126/science.1071059.
27. Mossman BT, Churg A. Mechanisms in the pathogenesis of asbestosis and silicosis. Am J Respir Crit Care Med. 1998 May;157(5 Pt 1):1666-80. doi: 10.1164/ajrccm.157.5.9707141.
28. Mukherjee, S. P., Bondarenko, O., Kohonen, P., Andon, F. T., Brzicova, T., Gessner, I., . . . Fadeel, B. (2018). Macrophage sensing of single-walled carbon nanotubes via Toll-like receptors. Sci Rep, 8(1), 1115. doi:10.1038/s41598-018-19521-9
29. Murphy FA, Schinwald A, Poland CA, Donaldson K. The mechanism of pleural inflammation by long carbon nanotubes: interaction of long fibres with macrophages stimulates them to amplify pro-inflammatory responses in mesothelial cells. Part Fibre Toxicol. 2012 Apr 3;9:8. doi: 10.1186/1743-8977-9-8.
30. Murthy S, Larson-Casey JL, Ryan AJ, He C, Kobzik L, Carter AB. Alternative activation of macrophages and pulmonary fibrosis are modulated by scavenger receptor, macrophage receptor with collagenous structure. FASEB J. 2015 Aug;29(8):3527-36. doi: 10.1096/fj.15-271304.
31. Nakayama M. Macrophage Recognition of Crystals and Nanoparticles. Front Immunol. 2018 Jan 29;9:103. doi: 10.3389/fimmu.2018.00103.
32. Nel AE, Mädler L, Velegol D, Xia T, Hoek EM, Somasundaran P, Klaessig F, Castranova V, Thompson M. Understanding biophysicochemical interactions at the nano-bio interface. Nat Mater. 2009 Jul;8(7):543-57. doi: 10.1038/nmat2442.
33. Neuhaus V, Schaudien D, Golovina T, Temann UA, Thompson C, Lippmann T, Bersch C, Pfennig O, Jonigk D, Braubach P, Fieguth HG, Warnecke G, Yusibov V, Sewald K, Braun A. Assessment of long-term cultivated human precision-cut lung slices as an ex vivo system for evaluation of chronic cytotoxicity and functionality. J Occup Med Toxicol. 2017 May 26;12:13. doi: 10.1186/s12995-017-0158-5.
34. Nikota J, Banville A, Goodwin LR, Wu D, Williams A, Yauk CL, Wallin H, Vogel U, Halappanavar S. Stat-6 signaling pathway and not Interleukin-1 mediates multi-walled carbon nanotube-induced lung fibrosis in mice: insights from an adverse outcome pathway framework. Part Fibre Toxicol. 2017 Sep 13;14(1):37. doi: 10.1186/s12989-017-0218-0.
35. Padmore T, Stark C, Turkevich LA, Champion JA. Quantitative analysis of the role of fiber length on phagocytosis and inflammatory response by alveolar macrophages. Biochim Biophys Acta Gen Subj. 2017 Feb;1861(2):58-67. doi: 10.1016/j.bbagen.2016.09.031.
36. Pascolo L, Gianoncelli A, Schneider G, Salomé M, Schneider M, Calligaro C, Kiskinova M, Melato M, Rizzardi C. The interaction of asbestos and iron in lung tissue revealed by synchrotron-based scanning X-ray microscopy. Sci Rep. 2013;3:1123. doi: 10.1038/srep01123.
37. Poland CA, Duffin R, Kinloch I, Maynard A, Wallace WA, Seaton A, Stone V, Brown S, Macnee W, Donaldson K. Carbon nanotubes introduced into the abdominal cavity of mice show asbestos-like pathogenicity in a pilot study. Nat Nanotechnol. 2008 Jul;3(7):423-8. doi: 10.1038/nnano.2008.111.
38. Rabolli V, Badissi AA, Devosse R, Uwambayinema F, Yakoub Y, Palmai-Pallag M, Lebrun A, De Gussem V, Couillin I, Ryffel B, Marbaix E, Lison D, Huaux F. The alarmin IL-1α is a master cytokine in acute lung inflammation induced by silica micro- and nanoparticles. Part Fibre Toxicol. 2014 Dec 13;11:69. doi: 10.1186/s12989-014-0069-x.
39. Rahman L, Williams A, Gelda K, Nikota J, Wu D, Vogel U, Halappanavar S. 21st Century Tools for Nanotoxicology: Transcriptomic Biomarker Panel and Precision-Cut Lung Slice Organ Mimic System for the Assessment of Nanomaterial-Induced Lung Fibrosis. Small. 2020 Sep;16(36):e2000272. doi: 10.1002/smll.202000272.
40. Schinwald A, Donaldson K. Use of back-scatter electron signals to visualise cell/nanowires interactions in vitro and in vivo; frustrated phagocytosis of long fibres in macrophages and compartmentalisation in mesothelial cells in vivo. Part Fibre Toxicol. 2012 Aug 28;9:34. doi: 10.1186/1743-8977-9-34.
41. Suwara MI, Green NJ, Borthwick LA, Mann J, Mayer-Barber KD, Barron L, Corris PA, Farrow SN, Wynn TA, Fisher AJ, Mann DA. IL-1α released from damaged epithelial cells is sufficient and essential to trigger inflammatory responses in human lung fibroblasts. Mucosal Immunol. 2014 May;7(3):684-93. doi: 10.1038/mi.2013.87.
42. Varela JA, Bexiga MG, Åberg C, Simpson JC, Dawson KA. Quantifying size-dependent interactions between fluorescently labeled polystyrene nanoparticles and mammalian cells. J Nanobiotechnology. 2012 Sep 24;10:39. doi: 10.1186/1477-3155-10-39.
43. Voss, C., Han, L., Ansari, M., Strunz, M., Haefner, V., Angelidis, I., . . . Stoeger, T. (2025). Toward a ToxAtlas of Carbon-Based Nanomaterials: Single-Cell RNA Sequencing Reveals Initiating Cell Circuits in Pulmonary Inflammation. ACS Nano, 19(45), 39139-39156. doi:10.1021/acsnano.5c12054